Organism: Streptomyces griseus subsp. griseus (strain JCM 4626 / CBS 651.72 / NBRC 13350 / KCC S-0626 / ISP 5235)

Member: Pyridoxal 5'-phosphate synthase subunit PdxT, gene pdxT (SGR_6013), UniProt B1W3G0, EC 4.3.3.6, 3.5.1.2
  aldehydo-D-ribose 5-phosphate + D-glyceraldehyde 3-phosphate + L-glutamine = pyridoxal 5'-phosphate + L-glutamate + phosphate + 3 H2O + H(+) [RHEA:31507]
  L-glutamine + H2O = L-glutamate + NH4(+) [RHEA:15889]
  Function: Catalyzes the hydrolysis of glutamine to glutamate and ammonia as part of the biosynthesis of pyridoxal 5'-phosphate. The resulting ammonia molecule is channeled to the active site of PdxS.
  Evidence for the pathway: by sequence model

Pathway: pyridoxal 5'-phosphate biosynthesis (cofactor biosynthesis) in Streptomyces griseus subsp. griseus (strain JCM 4626 / CBS 651.72 / NBRC 13350 / KCC S-0626 / ISP 5235).
